Biosynthetic pathway of vicenistatin, including the VinK reaction
Structure-based analysis of the molecular interactions between acyltransferase and acyl carrier protein in vicenistatin biosynthesis. Akimasa Miyanaga, et al. Proc Natl Acad Sci U S A. 2016 Feb 16;113(7):1802-1807. PMC4763789, F1

Biosynthetic pathway of vicenistatin, including the VinK reaction. The 3-aminoisobutyrate unit is shown in red.
